BioModels BIOMD0000000301: Friedland2009_Ara_RTC3_counter

Organism: Escherichia coli K-12
Publication: PMID 19478183
Annotated as: GO:0045975, GO:0006446

This is the model of the RTC3 counter described in the article:
Synthetic gene networks that count.
Friedland AE, Lu TK, Wang X, Shi D, Church G, Collins JJ. Science. 2009 May 29;324(5931):1199-202. PMID:19478183, DOI:10.1126/science.1172005
Abstract:
Synthetic gene networks can be constructed to emulate digital circuits and devices, giving one the ability to program and design cells with some of the principles of modern computing, such as counting. A cellular counter would enable complex synthetic programming and a variety of biotechnology applications. Here, we report two complementary synthetic genetic counters in Escherichia coli that can count up to three induction events: the first, a riboregulated transcriptional cascade, and the second, a recombinase-based cascade of memory units. These modular devices permit counting of varied user-defined inputs over a range of frequencies and can be expanded to count higher numbers.
The 3 arabinose pulses are implemented using events, one for the start of pulses and one for the end. The variable pulse_flag changes arabinose consumption to fit behaviour during pulses and in between. To simulate two pulses only, set the pulse length of the third pulse to a negative value (though with an absolute value smaller than the pulse intervall length).
Originally created by libAntimony v1.4 (using libSBML 3.4.1)

Compartments: cell (size 1) GO:0005623

Species
- taRNA: initial 0.00679694; GO:0045975; CHEBI:33697
- mT7cr: initial 0.356941; UniProt P00573; CHEBI:33699
- mGFPcr: initial 0.176991; InterPro IPR000786; CHEBI:33699
- pT7: initial 0.0523074; UniProt P00573; GO:0000428
- pGFP: initial 6.33892; UniProt P42212 GFP; InterPro IPR000786
- ara: initial 0; KEGG C00259; CHEBI:17535
- pT3: initial 6.41674e-05; UniProt P07659 1; GO:0000428
- mT3cr: initial 0.00566438; UniProt P07659 1; CHEBI:33699

Reactions
1. r0 (degradation): ara => (nothing)
   rate = cell * {cAra if pulse_flag = 1 and ara > 0; otherwise dAra * ara}
   GO:0019572
2. r1a (transcription): (nothing) => taRNA
   modifier: ara (raises the rate)
   rate = cell * (sT * ara / (ara + k_ara) + s0_taRNA)
   GO:0051091, GO:0001121
3. r1b (degradation): taRNA => (nothing)
   rate = cell * d_taRNA * taRNA
   GO:0034661
4. r2a (transcription): (nothing) => mT7cr
   rate = cell * s0_mT7cr
   GO:0001121
5. r2b (degradation): mT7cr => (nothing)
   rate = cell * d_mT7 * mT7cr
   GO:0006402
6. r3a (transcription): (nothing) => mGFPcr
   modifier: pT3 (raises the rate)
   rate = cell * (s0_mGFPcr + k_pT3 * pT3^n3 / (km3^n3 + pT3^n3))
   GO:0006351
7. r3b (degradation): mGFPcr => (nothing)
   rate = cell * d_mGFP * mGFPcr
   GO:0006402
8. r6 (translation): (nothing) => pT7
   modifiers: taRNA (raises the rate), mT7cr (raises the rate)
   rate = cell * (s0_pT7 * mT7cr + s_pT7k * mT7cr * taRNA)
   GO:0045974, GO:0006412
9. r7 (translation): (nothing) => pGFP
   modifiers: taRNA (raises the rate), mGFPcr (raises the rate)
   rate = cell * (s0_pGFP * mGFPcr + s_pGFPk * mGFPcr * taRNA)
   GO:0045974, GO:0006412
10. r8 (degradation): pT7 => (nothing)
   rate = cell * d_pT7 * pT7
   GO:0030163
11. r9 (degradation): pGFP => (nothing)
   rate = cell * d_pGFP * pGFP
   GO:0030163
12. r10a (transcription): (nothing) => mT3cr
   modifier: pT7 (raises the rate)
   rate = cell * (s0_mT3cr + k_pT7 * pT7^n7 / (km7^n7 + pT7^n7))
   GO:0006351
13. r10b (degradation): mT3cr => (nothing)
   rate = cell * d_mT3 * mT3cr
   GO:0006402
14. r11 (translation): (nothing) => pT3
   modifiers: taRNA (raises the rate), mT3cr (raises the rate)
   rate = cell * (s0_pT3 * mT3cr + s_pT3k * taRNA * mT3cr)
   GO:0006412, GO:0045974
15. r12 (degradation): pT3 => (nothing)
   rate = cell * d_pT3 * pT3
   GO:0030163

Rules and equations
- pulse2_start = pulse1_start + pulse1_length + pulse_interval
- pulse3_start = pulse2_start + pulse2_length + pulse_interval

Parameters
cAra = 0.0003; pulse_flag = 0; dAra = 0.1201; sT = 0.8467; k_ara = 0.0571; s0_taRNA = 0.0008; d_taRNA = 0.1177; s0_mT7cr = 0.0252; d_mT7 = 0.0706; s0_mGFPcr = 0.0123; k_pT3 = 3.006; n3 = 0.8892
km3 = 7.9075; d_mGFP = 0.07; s0_pT7 = 0.0003; s_pT7k = 0.0766; s0_pGFP = 0.1007; s_pGFPk = 0.9923; d_pT7 = 0.0056; d_pGFP = 0.003; s0_mT3cr = 0.0003; k_pT7 = 3.8009; n7 = 2.602; km7 = 3.0455
d_mT3 = 0.0701; s0_pT3 = 0; s_pT3k = 0.0115; d_pT3 = 0.0069; pulse_interval = 20; pulse1_start = 0.01; pulse1_length = 11; pulse_conc = 0.01; pulse2_length = 11; pulse3_length = 22

Events
- pulse_start1: when time >= pulse1_start and time <= pulse1_start + pulse1_length, set pulse_flag = 1, ara = pulse_conc
- pulse_start2: when time >= pulse2_start and time <= pulse2_start + pulse2_length, set pulse_flag = 1, ara = pulse_conc
- pulse_start3: when time >= pulse3_start and time <= pulse3_start + pulse3_length, set pulse_flag = 1, ara = pulse_conc
- pulse_end1: when time < pulse2_start and time > pulse1_start + pulse1_length, set pulse_flag = 0
- pulse_end2: when time < pulse3_start and time > pulse2_start + pulse2_length, set pulse_flag = 0
- pulse_end3: when time > pulse3_start + pulse3_length, set pulse_flag = 0